Relations of Homo sapiens OR52B5P in Comparative Toxicogenomics Database, through Pathway Commons

OR52B5P is affected by folic acid [PMID 21867686].